1-deoxy-D-xylulose 5-phosphate biosynthesis in Shewanella amazonensis (strain ATCC BAA-1098 / SB2B)

Class: Metabolic intermediate biosynthesis

Sub-pathway: 1-deoxy-D-xylulose 5-phosphate from D-glyceraldehyde 3-phosphate and pyruvate
Step 1 of 1: 1-deoxy-D-xylulose-5-phosphate synthase, gene dxs (Sama_2436), UniProt A1S8D4, EC 2.2.1.7
  D-glyceraldehyde 3-phosphate + pyruvate + H(+) = 1-deoxy-D-xylulose 5-phosphate + CO2 [RHEA:12605]
  Cofactors: Mg(2+), thiamine diphosphate
  Function: Catalyzes the acyloin condensation reaction between C atoms 2 and 3 of pyruvate and glyceraldehyde 3-phosphate to yield 1-deoxy-D-xylulose-5-phosphate (DXP).
  Evidence for the pathway: by sequence model
